# N-(2-amino-2-carboxyethyl)-L-glutamate synthase
KEGG ortholog K21949
Symbol: sbnA
EC: 2.5.1.140

[Reactions catalysed]
* O-Phospho-L-serine + L-Glutamate <=> N-[(2S)-2-Amino-2-carboxyethyl]-L-glutamate + Orthophosphate (R11705)

[Pathways]
* Biosynthesis of various siderophores (map00975)
* Biosynthesis of various antibiotics (map00998)
* Metabolic pathways (map01100)
* Biosynthesis of secondary metabolites (map01110)

[Modules]
* Staphyloferrin B biosynthesis, L-serine => staphyloferrin B (M00875)

[Functional classification]
* Enzymes > 2. Transferases > 2.5  Transferring alkyl or aryl groups, other than methyl groups > 2.5.1  Transferring alkyl or aryl groups, other than methyl groups (only sub-subclass identified to date) > 2.5.1.140  N-(2-amino-2-carboxyethyl)-L-glutamate synthase

[Cross-references]
* COG: COG0031

[References]
* Kobylarz MJ et al. Synthesis of L-2,3-diaminopropionic acid, a siderophore and antibiotic precursor. Chem Biol 21:379-88 (2014) doi:10.1016/j.chembiol.2013.12.011
